Organism: Shewanella baltica OS155
Source: RegPrecise 3
Regulator type: RNA regulatory element
Size: 8 genes in 1 operons
Method: comparative genomics reconstruction; positions are relative to the first gene's start codon

Regulated operons:
Operon hisG-hisD-hisC-hisB-hisH-hisA-hisF-hisI
  Element: CACCATCACCACCAT... at -305 (score 41.9)
  hisG (Sbal_2425): ATP phosphoribosyltransferase (EC 2.4.2.17)
  hisD (Sbal_2426): Histidinol dehydrogenase (EC 1.1.1.23)
  hisC (Sbal_2427): Histidinol-phosphate aminotransferase (EC 2.6.1.9)
  hisB (Sbal_2428): Histidinol-phosphatase (EC 3.1.3.15) / Imidazoleglycerol-phosphate dehydratase (EC 4.2.1.19)
  hisH (Sbal_2429): Imidazole glycerol phosphate synthase amidotransferase subunit (EC 2.4.2.-)
  hisA (Sbal_2430): Phosphoribosylformimino-5-aminoimidazole carboxamide ribotide isomerase (EC 5.3.1.16)
  hisF (Sbal_2431): Imidazole glycerol phosphate synthase cyclase subunit (EC 4.1.3.-)
  hisI (Sbal_2432): Phosphoribosyl-AMP cyclohydrolase (EC 3.5.4.19) / Phosphoribosyl-ATP pyrophosphatase (EC 3.6.1.31)

Regulon: His_leader regulon
Biological process: Histidine biosynthesis
Regulator family: RF00514
Regulog: His_leader - Shewanellaceae
